Organism: Paraburkholderia phymatum (strain DSM 17167 / CIP 108236 / LMG 21445 / STM815) (Burkholderia phymatum)

Member: Elongation factor P, gene efp (Bphy_0849), UniProt B2JFL0
  Location: Cytoplasm
  Function: Involved in peptide bond synthesis. Stimulates efficient translation and peptide-bond synthesis on native or reconstituted 70S ribosomes in vitro. Probably functions indirectly by altering the affinity of the ribosome for aminoacyl-tRNA, thus increasing their reactivity as acceptors for peptidyl transferase.
  Evidence for the pathway: by sequence model

Pathway: polypeptide chain elongation (protein biosynthesis) in Paraburkholderia phymatum (strain DSM 17167 / CIP 108236 / LMG 21445 / STM815) (Burkholderia phymatum).
